MNXR114253: 3-(methylthio)acryloyl-CoA hydratase

Reaction: 3-(methylsulfanyl)acryloyl-CoA + H2O = 3-hydroxy-3-(methylsulfanyl)propanoyl-CoA
Mass and charge balanced.
EC numbers: 4.2.1.155 (methylthioacryloyl-CoA hydratase)

The same reaction in each source database:
- KEGG R10945 (3-(methylthio)acryloyl-CoA hydratase; 3-hydroxy-3-(methylthio)propanoyl-CoA hydro-lyase): 3-(Methylthio)acryloyl-CoA + H2O <=> 3-Hydroxy-3-(methylthio)propanoyl-CoA
- MetaCyc RXN-16010: 3-(methylsulfanyl)acryloyl-CoA + H2O => 3-hydroxy-3-(methylsulfanyl)propanoyl-CoA
- Rhea 45148: 3-(methylsulfanyl)acryloyl-CoA + H2O = 3-hydroxy-3-(methylsulfanyl)propanoyl-CoA
- ModelSEED rxn47512: H2O + methylthioacryloyl-CoA = 3-hydroxy-3-(methylsulfanyl)propanoyl-CoA
